ModelSEED model template for archaea, version 6. Each reaction is followed by the functional roles that bring it into a model.

H2O + Adenosine 3-5-bisphosphate => Phosphate + AMP (rxn00137; conditional)
  requires: 3'(2'),5'-bisphosphate nucleotidase (EC 3.1.3.7) OR 3'-to-5' oligoribonuclease A, Bacillus type
H2O + LACT <=> D-Glucose + Galactose (rxn00816; conditional)
  requires: Beta-galactosidase small subunit (EC 3.2.1.23) AND Beta-galactosidase (EC 3.2.1.23) AND Beta-galactosidase large subunit (EC 3.2.1.23)
3 H2O + H2S + 3 Oxidizedferredoxin <=> 6 H+ + Sulfite + 3 Reducedferredoxin (rxn05902; conditional)
H2O [cytosol] + ATP [cytosol] + Nitrate [extracellular] => ADP [cytosol] + Phosphate [cytosol] + H+ [cytosol] + Nitrate [cytosol] (rxn05171; conditional)
  requires: ABC-type nitrate/sulfonate/bicarbonate transport systems, periplasmic components
H2O [cytosol] + ATP [cytosol] + Taurine [extracellular] => ADP [cytosol] + Phosphate [cytosol] + H+ [cytosol] + Taurine [cytosol] (rxn05172; conditional)
  requires: Taurine-binding periplasmic protein tauA AND Taurine ABC transporter, permease protein TauC AND Taurine transport system permease protein tauC AND taurine ABC transporter, permease protein AND taurine ABC transporter, permease protein, putative AND Taurine ABC transporter, substrate-binding protein TauA AND taurine ABC transporter, ATP-binding protein AND Taurine transport ATP-binding protein tauB AND Alkanesulfonates transport system permease protein AND ABC-type nitrate/sulfonate/bicarbonate transport systems, periplasmic components AND Taurine ABC transporter, ATP-binding protein TauB AND Alkanesulfonates-binding protein AND Alkanesulfonates ABC transporter ATP-binding protein AND taurine ABC transporter, periplasmic binding protein
O2 + Taurine + FMNH2 => H2O + FMN + H+ + Sulfite + Aminoacetaldehyde (rxn05737; conditional)
  requires: Alkanesulfonate monooxygenase (EC 1.14.14.5) OR FMNH2-dependent alkanesulfonate monooxygenase (EC 1.14.14.5)
H2O [cytosol] + ATP [cytosol] + butanesulfonate [extracellular] => ADP [cytosol] + Phosphate [cytosol] + H+ [cytosol] + butanesulfonate [cytosol] (rxn05512; conditional)
  requires: (Alkanesulfonates-binding protein AND Alkanesulfonates ABC transporter ATP-binding protein AND Alkanesulfonates transport system permease protein) OR Alkanesulfonate ABC transporter permease protein SsuC OR Alkanesulfonate ABC transporter ATP-binding protein SsuB OR Alkanesulfonate ABC transporter substrate-binding protein SsuA
O2 + FMNH2 + butanesulfonate => H2O + FMN + H+ + Sulfite + Butanal (rxn08470; conditional)
  requires: Alkanesulfonate monooxygenase (EC 1.14.14.5) OR FMNH2-dependent alkanesulfonate monooxygenase (EC 1.14.14.5)
H2O [cytosol] + ATP [cytosol] + ethanesulfonate [extracellular] => ADP [cytosol] + Phosphate [cytosol] + H+ [cytosol] + ethanesulfonate [cytosol] (rxn05552; conditional)
  requires: Alkanesulfonates-binding protein AND Alkanesulfonates ABC transporter ATP-binding protein AND Alkanesulfonates transport system permease protein AND Alkanesulfonate ABC transporter permease protein SsuC AND Alkanesulfonate ABC transporter ATP-binding protein SsuB AND Alkanesulfonate ABC transporter substrate-binding protein SsuA
O2 + FMNH2 + ethanesulfonate => H2O + FMN + H+ + Acetaldehyde + Sulfite (rxn08469; conditional)
  requires: Alkanesulfonate monooxygenase (EC 1.14.14.5) OR FMNH2-dependent alkanesulfonate monooxygenase (EC 1.14.14.5)
H2O [cytosol] + ATP [cytosol] + hexanesulfonate [extracellular] => ADP [cytosol] + Phosphate [cytosol] + H+ [cytosol] + hexanesulfonate [cytosol] (rxn05585; conditional)
  requires: Alkanesulfonates-binding protein AND Alkanesulfonates ABC transporter ATP-binding protein AND Alkanesulfonates transport system permease protein AND Alkanesulfonate ABC transporter permease protein SsuC AND Alkanesulfonate ABC transporter ATP-binding protein SsuB AND Alkanesulfonate ABC transporter substrate-binding protein SsuA
O2 + FMNH2 + hexanesulfonate => H2O + FMN + H+ + Sulfite + hexanal (rxn10067; conditional)
  requires: Alkanesulfonate monooxygenase (EC 1.14.14.5)
H2O [cytosol] + ATP [cytosol] + Isethionate [extracellular] => ADP [cytosol] + Phosphate [cytosol] + H+ [cytosol] + Isethionate [cytosol] (rxn05594; conditional)
  requires: Alkanesulfonates-binding protein AND Alkanesulfonates ABC transporter ATP-binding protein AND Alkanesulfonates transport system permease protein AND Alkanesulfonate ABC transporter permease protein SsuC AND Alkanesulfonate ABC transporter ATP-binding protein SsuB AND Alkanesulfonate ABC transporter substrate-binding protein SsuA
O2 + FMNH2 + Isethionate => H2O + FMN + H+ + Sulfite + Glycolaldehyde (rxn08467; conditional)
  requires: Alkanesulfonate monooxygenase (EC 1.14.14.5) OR FMNH2-dependent alkanesulfonate monooxygenase (EC 1.14.14.5)
H2O [cytosol] + ATP [cytosol] + L-Cysteate [extracellular] => ADP [cytosol] + Phosphate [cytosol] + H+ [cytosol] + L-Cysteate [cytosol] (rxn05599; conditional)
  requires: Alkanesulfonates-binding protein AND Alkanesulfonates ABC transporter ATP-binding protein AND Alkanesulfonates transport system permease protein
H2O [cytosol] + ATP [cytosol] + MOPS [extracellular] => ADP [cytosol] + Phosphate [cytosol] + H+ [cytosol] + MOPS [cytosol] (rxn05620; conditional)
  requires: Alkanesulfonates-binding protein AND Alkanesulfonates ABC transporter ATP-binding protein AND Alkanesulfonates transport system permease protein
H2O [cytosol] + ATP [cytosol] + methanesulfonate [extracellular] => ADP [cytosol] + Phosphate [cytosol] + H+ [cytosol] + methanesulfonate [cytosol] (rxn05621; conditional)
  requires: Alkanesulfonates-binding protein AND Alkanesulfonates ABC transporter ATP-binding protein AND Alkanesulfonates transport system permease protein AND Alkanesulfonate ABC transporter permease protein SsuC AND Alkanesulfonate ABC transporter ATP-binding protein SsuB AND Alkanesulfonate ABC transporter substrate-binding protein SsuA
H2O [cytosol] + ATP [cytosol] + Sulfoacetate [extracellular] => ADP [cytosol] + Phosphate [cytosol] + H+ [cytosol] + Sulfoacetate [cytosol] (rxn05656; conditional)
  requires: Alkanesulfonates-binding protein AND Alkanesulfonates ABC transporter ATP-binding protein AND Alkanesulfonates transport system permease protein AND Alkanesulfonate ABC transporter permease protein SsuC AND Alkanesulfonate ABC transporter ATP-binding protein SsuB AND Alkanesulfonate ABC transporter substrate-binding protein SsuA
O2 + FMNH2 + Sulfoacetate => H2O + Glyoxalate + FMN + H+ + Sulfite (rxn08471; conditional)
  requires: Alkanesulfonate monooxygenase (EC 1.14.14.5) OR FMNH2-dependent alkanesulfonate monooxygenase (EC 1.14.14.5)

The pathway above is Sulfur Metabolism.